KCNH5: pathway-derived functional interactions
Reactome functional interaction network. Organism: Homo sapiens.

- KCNH5 is functionally linked, without direction, to [same complex] KCNAB1, KCNAB2, KCNAB3.